MNXR143131: UDP-GlcNAc:dolichol-phosphate GlcNAc phosphotransferase (uterus)

Reaction: N-Acetyl-D-glucosaminyldiphosphodolichol, human uterine homolog (MNXM1103899) + 10 UMP (MNXM1104823) = 10 UDP-N-acetyl-alpha-D-glucosamine (MNXM1104529) + Dolichol phosphate, human uterine homolog (MNXM1107956)
Not balanced or not checked.

The same reaction in each source database:
- BiGG GLCNACPT_U (UDP-GlcNAc:dolichol-phosphate GlcNAc phosphotransferase (uterus)): UMP C9H11N2O9P + 0.1 N-Acetyl-D-glucosaminyldiphosphodolichol, human uterine homolog = UDP-N-acetyl-D-glucosamine + 0.1 Dolichol phosphate, human uterine homolog
